Resveratrol
Mesocricetus auratus, Comparative Toxicogenomics Database, MeSH D000077185

Interactions in context:
- [Resveratrol analog co-treated with Dietary Fats] results in increased expression of ADIPOQ mRNA (PMID 24759758)
- Resveratrol inhibits the reaction [Dietary Fats results in decreased expression of APOA1 protein] (PMID 18166149)
- Resveratrol inhibits the reaction [Dietary Fats results in increased expression of APOB protein] (PMID 18166149)
- [Resveratrol analog co-treated with Dietary Fats] results in increased expression of CPT1B mRNA (PMID 24759758)
- Resveratrol inhibits the reaction [Dietary Fats results in increased activity of HMGCR protein] (PMID 18166149)
- Resveratrol inhibits the reaction [Dietary Fats results in increased expression of HMGCR mRNA] (PMID 18166149)
- Resveratrol analog inhibits the reaction [Dietary Fats results in increased expression of INS protein] (PMID 24759758)
- [Resveratrol analog co-treated with Dietary Fats] affects the expression of LPL mRNA (PMID 24759758)
- [Resveratrol analog co-treated with Dietary Fats] results in increased expression of PDK4 mRNA (PMID 24759758)
- [Resveratrol analog co-treated with Dietary Fats] results in increased expression of PPARA mRNA (PMID 24759758)
- [Resveratrol analog co-treated with Dietary Fats] results in increased expression of PPARG mRNA (PMID 24759758)
- [Resveratrol analog co-treated with Dietary Fats] results in increased expression of SIRT1 mRNA (PMID 24759758)
- [Resveratrol analog co-treated with Dietary Fats] results in increased expression of SLC2A4 mRNA (PMID 24759758)
- [Resveratrol analog co-treated with Dietary Fats] results in increased expression of UCP2 mRNA (PMID 24759758)

Effects on cell and tissue processes:
- Resveratrol analog inhibits the reaction [Dietary Fats results in increased cholesterol biosynthetic process], in Serum (PMID 24759758)
- Resveratrol analog inhibits the reaction [Dietary Fats results in increased triglyceride biosynthetic process], in Serum (PMID 24759758)
